Relations of Homo sapiens WLS in Comparative Toxicogenomics Database, through Pathway Commons
Pathway Commons computed the links between genes from records about chemicals. Many just mean that two genes share a chemical or a treatment in the cited papers.

WLS has its expression controlled by NOG [PMID 27188386]; PPARA [PMID 19710929].
WLS is affected by 17alpha-ethynylestradiol [PMID 26865667]; 17beta-estradiol [PMID 20660070]; 2,3,7,8-tetrachlorodibenzodioxine [PMID 17101203, 32109520, 33956508]; 3,3',5,5'-tetrabromobisphenol A [PMID 31326446]; 3,3',5-triiodo-L-thyronine [PMID 23397585]; 5-aza-2'-deoxycytidine [PMID 23300844]; Arsenic [PMID 25304211]; N-methyl-4-phenylpyridinium [PMID 24810058]; Tetrachlorobisphenol A [PMID 31326446]; Vitamin E [PMID 19244175]; acrolein [PMID 32699268]; aflatoxin B1 [PMID 27153756]; all-trans-retinoic acid [PMID 21934132, 33167477]; alpha-pinene [PMID 32699268]; aristolochic acid A [PMID 33212167]; atrazine [PMID 22378314, 27614199]; benzo[a]pyrene [PMID 27901495, 30157460]; bisphenol A [PMID 22576693, 30816183, 34947998, 37664457]; cadmium atom [PMID 35301059]; carbamazepine [PMID 25979313]; cisplatin [PMID 23300844]; cobalt dichloride [PMID 19376846]; decabromodiphenyl ether [PMID 31326446]; dorsomorphin [PMID 27188386]; entinostat [PMID 27188386].
WLS is affected by genistein [PMID 26865667]; methylmercury chloride [PMID 28001369, 34089799]; ozone [PMID 32699268]; panobinostat [PMID 27188386]; permethrin [PMID 37047231]; phenylmercury acetate [PMID 26272509, 27188386]; pirinixic acid [PMID 19710929]; progesterone [PMID 20660070]; propanal [PMID 26079696]; rotenone [PMID 29955902]; silicon dioxide [PMID 25895662]; sodium arsenite [PMID 28589171]; valproic acid [PMID 23179753, 25979313, 26272509, 27188386, 29154799]; volatile organic compound [PMID 32699268]; zoledronic acid [PMID 24714768].